iEK1008: Ergothioneine biosynthesis
Organism: Mycobacterium tuberculosis H37Rv
3 reactions and 3 genes.

reaction | equation | compartment | EC | gene rule | PMID
EGTB | Gamma-L-Glutamyl-L-cysteine + Hercynine + O2 -> Gamma glutamyl-hercynylcysteine sulfoxide | cytosol | - | etgB | -
EGTC | FADH2 + Gamma glutamyl-hercynylcysteine sulfoxide -> FAD + L-Glutamate + Hercynylcysteine sulfoxide | cytosol | - | egtC | -
EGTE | Hercynylcysteine sulfoxide -> Ergothioneine + Ammonium + Pyruvate | cytosol | - | egtE | -

Genes: etgB, egtC, egtE